Curated chemical-gene interactions, Comparative Toxicogenomics Database
Organism: Homo sapiens

The compound results in decreased activity of protein:
- ALOX5 (PMID 12629151)

Interactions in context:
- the compound inhibits the reaction [Tetradecanoylphorbol Acetate results in increased expression of IL6 mRNA] (PMID 7759567)

Compound: tepoxalin (MeSH C073135)
